A biochemical reaction

[Equation]
Atrazine + H2O <=> Hydroxyatrazine + Hydrochloric acid

[Compounds]
* H2O (C00001, H2O)
* Hydrochloric acid (C01327, HCl)
* Atrazine (C06551, C8H14ClN5)
* Hydroxyatrazine (C06552, C8H15N5O)

[Substrate-product pairs]
* Atrazine / Hydroxyatrazine (RC01420)

[Pathways]
* Atrazine degradation (map00791)
* Metabolic pathways (map01100)
* Microbial metabolism in diverse environments (map01120)

The reaction described above: atrazine chlorohydrolase
KEGG reaction R05558

[Enzymes]
* atrazine chlorohydrolase (EC 3.8.1.8)

[Orthologs]
* atrazine chlorohydrolase (atzA, K05394)

[Comment]
* AtzA

[Cross-references]
* RHEA: 11315
